Type: protein
Organism: Homo sapiens

Targets:
- [this protein] up-regulates the activity of GORASP1 by binding. PMID 23555793
- [this protein] stabilizes GORASP1 by binding. PMID 16489344

Regulator: GOLGA2
Identifier: Q08379
Protein name: Golgin subfamily A member 2